MNXR199473: reaction in the MetaNetX namespace

Reaction: an isonitrile lipopeptide + a holo-[L-lysyl-carrier protein] + 2 NADP(+) + 2 a soluble [acyl-carrier protein] = an L-lysyl-[L-lysyl-carrier protein] + 2 a (3R)-3-isocyanyl-fatty acyl-[acp] + 2 NADPH
Mass and charge balanced.
EC numbers: 2.3.1.dz

The same reaction in each source database:
- MetaCyc RXN-22681: an L-lysyl-[L-lysyl-carrier protein] + 2 a (3R)-3-isocyanyl-fatty acyl-[acp] + 2 NADPH => an isonitrile lipopeptide + a holo-[L-lysyl-carrier protein] + 2 a soluble [acyl-carrier protein] + 2 NADP+
